Causal activity model. Organism: Mus musculus.

1. activity of Ext1 [mutant phenotype: PMID 23458899]
   occurs in: perichondrium [PMID 23458899]; chondrocyte [PMID 23458899]
   is causally upstream of or within step 2 (chondrocyte differentiation) [mutant phenotype: PMID 23458899]
2. chondrocyte differentiation
   part of: cartilage development [PMID 23458899]
3. activity of Ext1 [mutant phenotype: PMID 23458899]
   is causally upstream of or within step 4 (BMP signaling pathway) [mutant phenotype: PMID 23458899]
4. BMP signaling pathway
   part of: cellular response to BMP stimulus [PMID 23458899]
5. activity of Ext1 [mutant phenotype: PMID 23458899]
   is causally upstream of or within gene expression [mutant phenotype: PMID 23458899] (chondrogenic and matrix genes in limb bud mesenchymal cells in micromass culture)

Gene products: Ext1

Model: Mouse Ext1 PMID:23458899